PACSIN1 (Homo sapiens): relations recorded in HumanCyc
The pairs below are inferred automatically from reactions and complexes. Any citations are for those, not for the pair itself.

PACSIN1 catalyses a step that follows the step catalysed by OGA [PMID 11788610].